Pathway figure: Nucleotide excision repair (NER) pathway
Paper: SHINING A LIGHT ON XERODERMA PIGMENTOSUM. John J. DiGiovanna, et al. J Invest Dermatol. 2012 Mar;132(3 0 2):785-796. PMC3279615, F3
Candidate Homo sapiens genes, from OCR of the figure and alias matching: CPD, XPC, XPA, PCNA, ERCC1

Caption: Nucleotide excision repair (NER) pathway. Transcription coupled repair (TCR) removes damage from actively transcribing genes while global genome repair (GGR) removes damage from the remainder of the genome. In GGR damage such as ultraviolet induced cyclobutane pyrimidine dimers (CPD) or 6-4 photoproducts (6-4 PP) are recognized by proteins including the XPE (DDB2) and XPC gene products. In TCR, the lesion appears to block the progress of RNA polymerase II in a process involving the CSA and CSB gene products. Following initial damage recognition the pathways converge. The XPB (ERCC3) and XPD (ERCC2) helicases unwind the region surrounding the lesion along with the XPA and XPG (ERCC5) gene products, and replication protein A (RPA). The XPF and XPG (ERCC5) endonucleases perform incisions to remove the lesion in a fragment of about 30 nucleotides. The resulting gap is filled in by de novo DNA synthesis. This system is coordinated so that if one part of the pathway is mutated the entire pathway fails to function normally. Mutations in the genes in rectangles have been associated with clinical disease. This diagram is modified from (; ).
